l-Ascorbic acid biosynthetic pathways in plants and animals
L-Ascorbic Acid: A Multifunctional Molecule Supporting Plant Growth and Development. Daniel R. Gallie. Scientifica (Cairo). 2013;2013:795964. PMC3820358, F1

l-Ascorbic acid biosynthetic pathways in plants and animals. Reactions 1–8 represent the pathway in animals and reactions 9–24 represent the pathways in plants. Enzymes in each pathway are 1, phosphoglucomutase; 2, UDP-glucose pyrophosphorylase; 3, UDP-glucose dehydrogenase; 4, glucuronate-1-phosphate uridylyltransferase; 5, glucuronate 1-kinase; 6, glucuronate reductase; 7, aldonolactonase (aka. gluconolactonase); 8, gulono-1,4-lactone oxidase or dehydrogenase; 9, glucose-6-phosphate isomerase; 10, mannose-6-phosphate isomerase; 11, phosphomannose mutase; 12, GDP-mannose pyrophosphorylase (mannose-1-phosphate guanylyltransferase) (VTC1); 13, GDP-mannose-3′, 5′-epimerase; 14, GDP-l-galactose phosphorylase (VTC2 and VTC5); 15, l-galactose-1-phosphate phosphatase (VTC4); 16, l-galactose dehydrogenase; 17, l-galactono-1,4-lactone dehydrogenase; 18, methylesterase; 19, d-galacturonate reductase; 20, aldonolactonase; 21, phosphodiesterase; 22, sugar phosphatase; 23, l-gulose dehydrogenase; 24, myo-inositol oxygenase. Adapted from Agius et al. [].
